MNXR144096: RXN-9002.c

Reaction: UDP + Chikusetsusaponin-IVa + H(+) = UDP-alpha-D-glucose + oleanolic acid 3-O-beta-D-glucosiduronic acid
Mass and charge balanced.
Compounds:
- UDP (MNXM1102128; chebi:58223), C9H11N2O12P2, charge -3, SMILES O=C1C=CN([C@@H]2O[C@H](COP(=O)([O-])OP(=O)([O-])[O-])[C@@H](O)[C@H]2O)C(=O)N1
- Chikusetsusaponin-IVa (MNXM12515; chebi:67977), C42H66O14, charge 0, SMILES CC1(C)CC[C@]2(C(=O)O[C@@H]3O[C@H](CO)[C@@H](O)[C@H](O)[C@H]3O)CC[C@]3(C)C(=CC[C@@H]4[C@@]5(C)CC[C@H](O[C@@H]6O[C@H](C(=O)O)[C@@H](O)[C@H](O)[C@H]6O)C(C)(C)[C@@H]5CC[C@]43C)[C@@H]2C1
- H(+) (MNXM1; mnx:PROTON), H, charge 1, SMILES [H+]
- UDP-alpha-D-glucose (MNXM1364019; chebi:58885), C15H22N2O17P2, charge -2, SMILES O=C1C=CN([C@@H]2O[C@H](COP(=O)([O-])OP(=O)([O-])O[C@H]3O[C@H](CO)[C@@H](O)[C@H](O)[C@H]3O)[C@@H](O)[C@H]2O)C(=O)N1
- oleanolic acid 3-O-beta-D-glucosiduronic acid (MNXM737262; chebi:37658), C36H56O9, charge 0, SMILES CC1(C)CC[C@]2(C(=O)O)CC[C@]3(C)C(=CC[C@@H]4[C@@]5(C)CC[C@H](O[C@@H]6O[C@H](C(=O)O)[C@@H](O)[C@H](O)[C@H]6O)C(C)(C)[C@@H]5CC[C@]43C)[C@@H]2C1
EC numbers: 2.4.1; 2.4.1.-

The same reaction in each source database:
- MetaCyc RXN-9002: UDP-alpha-D-glucose + oleanolate 3 beta-D-glucuronoside => oleanolate 3-beta-D-glucuronoside-28-glucoside + UDP
- ModelSEED rxn25289 (RXN-9002.c): H+ + Oleanoic acid 3-O-glucuronide + UDP-GLUCOSE = UDP + oleanolate 3-beta-D-glucuronoside-28-glucoside
- ModelSEED rxn37387 (RXN-9002.c.metaexp.CPD-12575): UDP-glucose + H+ + Oleanoic acid 3-O-glucuronide = UDP + oleanolate 3-beta-D-glucuronoside-28-glucoside
